superpathway of purine nucleotides de novo biosynthesis I

Organisms with evidence: Arabidopsis thaliana col, Homo sapiens, Saccharomyces cerevisiae
Source: MetaCyc
The source copy stores no step order; order and directions below are inferred from shared metabolites.

Reactions in order:
1. 5-phospho-α-D-ribose 1-diphosphate + L-glutamine + H2O <=> 5-phospho-β-D-ribosylamine + diphosphate + L-glutamate (EC 2.4.2.14; PRPPAMIDOTRANS-RXN)
   enzyme: amidophosphoribosyltransferase [Escherichia coli], encoded by purF (b2312); cofactors: Mg2+; activated by GDP, GTP; inhibited by 6-diazo-5-oxo-L-norleucine, p-mercuribenzoate, L-2-amino-4-oxo-5-chloropentanoate, iodoacetamide, AMP (competitive), ADP, GMP (competitive), IMP, GMP (allosteric), XMP; located in cytosol
   enzyme: phosphoribosylpyrophosphate amidotransferase [Saccharomyces cerevisiae], encoded by ADE4 (YMR300C); cofactors: Mg2+; inhibited by GTP, Co2+, Zn2+, Fe2+, Ca2+, ITP, ATP, AMP (allosteric), ADP (competitive)
   enzyme: amidophosphoribosyltransferase [Homo sapiens], encoded by PPAT (Q06203)
   enzyme: phosphoribosylpyrophosphate amidotransferase [Saccharomyces cerevisiae], encoded by ADE4 (YMR300C); cofactors: Mg2+; inhibited by ITP, GTP, ATP, AMP (allosteric), Co2+, Ca2+, Zn2+, ADP (competitive), Fe2+
2. 5-phospho-β-D-ribosylamine + ATP + glycine => H+ + ADP + phosphate + N1-(5-phospho-β-D-ribosyl)glycinamide (EC 6.3.4.13; GLYRIBONUCSYN-RXN)
   enzyme: phosphoribosylglycinamide ligase [Homo sapiens], encoded by GART (P22102); located in cytoplasm
   enzyme: phosphoribosylglycinamidine synthetase [Saccharomyces cerevisiae], encoded by ADE5,7 (YGL234W); cofactors: Mg2+, K+; inhibited by AMP (competitive)
   enzyme: phosphoribosylamine—glycine ligase [Escherichia coli], encoded by purD (b4005); inhibited by 5-phospho-β-D-ribosylamine (competitive), β-alanine (competitive), adenosine 5'[β,γ-methylene]triphosphate (competitive); located in cytosol
3. an N10-formyltetrahydrofolate + N1-(5-phospho-β-D-ribosyl)glycinamide <=> a tetrahydrofolate + N2-formyl-N1-(5-phospho-β-D-ribosyl)glycinamide + H+ (EC 2.1.2.2; GART-RXN)
   enzyme: phosphoribosylglycinamide formyltransferase [Escherichia coli], encoded by purN (b2500); inhibited by β-thiogardideazafolate, N10-formyl-2,4-diaminodideazafolate, N10-(bromoacetyl)-5,8-dideazafolate; located in cytosol
   enzyme: phosphoribosylglycinamide formyltransferase [Saccharomyces cerevisiae], encoded by ADE8 (YDR408C)
   enzyme: phosphoribosylglycinamide formyltransferase [Homo sapiens], encoded by GART (P22102); located in cytoplasm
4. ATP + N2-formyl-N1-(5-phospho-β-D-ribosyl)glycinamide + L-glutamine + H2O => H+ + L-glutamate + ADP + phosphate + 2-(formamido)-N1-(5-phospho-β-D-ribosyl)acetamidine (EC 6.3.5.3; FGAMSYN-RXN)
   enzyme: phosphoribosylformylglycinamidine synthase [Homo sapiens], encoded by PFAS (O15067); located in cytoplasm
   enzyme: phosphoribosylformylglycinamidine synthetase [Saccharomyces cerevisiae], encoded by ADE6 (YGR061C); located in cytoplasm
   enzyme: phosphoribosylformylglycinamide synthetase [Escherichia coli], encoded by purL (b2557); cofactors: Mg2+; located in cytosol
5. ATP + 2-(formamido)-N1-(5-phospho-β-D-ribosyl)acetamidine => H+ + ADP + phosphate + 5-amino-1-(5-phospho-β-D-ribosyl)imidazole (EC 6.3.3.1; AIRS-RXN)
   enzyme: phosphoribosylaminoimidazole synthetase [Homo sapiens], encoded by GART (P22102); located in cytoplasm
   enzyme: phosphoribosylformylglycinamidine cyclo-ligase [Saccharomyces cerevisiae], encoded by ADE5,7 (YGL234W); cofactors: Mg2+, K+; inhibited by AMP (competitive)
   enzyme: phosphoribosylformylglycinamide cyclo-ligase [Escherichia coli], encoded by purM (b2499); cofactors: K+, Mg2+; inhibited by ADP, 5-amino-1-(5-phospho-β-D-ribosyl)imidazole, phosphate, ADP (competitive); located in cytosol
6. 5-amino-1-(5-phospho-β-D-ribosyl)imidazole + CO2 <=> 5-amino-1-(5-phospho-D-ribosyl)imidazole-4-carboxylate + 2 H+ (EC 4.1.1.21; AIRCARBOXY-RXN)
   enzyme: phosphoribosylaminoimidazole carboxylase [Homo sapiens], encoded by PAICS (P22234); located in cytoplasm
   enzyme: phosphoribosylaminoimidazole carboxylase [Saccharomyces cerevisiae], encoded by ADE2 (YOR128C)
7. ATP + 5-amino-1-(5-phospho-D-ribosyl)imidazole-4-carboxylate + L-aspartate => H+ + ADP + phosphate + 5'-phosphoribosyl-4-(N-succinocarboxamide)-5-aminoimidazole (EC 6.3.2.6; SAICARSYN-RXN)
   enzyme: phosphoribosylaminoimidazole-succinocarboxamide synthase [Homo sapiens], encoded by PAICS (P22234); located in cytoplasm
   enzyme: phosphoribosylaminoimidazole-succinocarboxamide synthase [Escherichia coli], encoded by purC (b2476); inhibited by maleate (competitive), IMP (competitive); located in cytosol
   enzyme: phosphoribosylamidoimidazole-succinocarboxamide synthetase [Saccharomyces cerevisiae], encoded by ade1 (YAR015W); cofactors: Mg2+; inhibited by CTP, 5-amino-1-(5-phospho-D-ribosyl)imidazole-4-carboxamide (competitive), UTP, 5-amino-1-(5-phospho-β-D-ribosyl)imidazole (competitive)
8. 5'-phosphoribosyl-4-(N-succinocarboxamide)-5-aminoimidazole => fumarate + 5-amino-1-(5-phospho-D-ribosyl)imidazole-4-carboxamide (EC 4.3.2.2; AICARSYN-RXN)
   enzyme: 5'-phosphoribosyl-4-(N-succinocarboxamide)-5-aminoimidazole lyase [Saccharomyces cerevisiae], encoded by ade13 (YLR359W)
   enzyme: 5'-phosphoribosyl-4-(N-succinocarboxamide)-5-aminoimidazole lyase [Escherichia coli], encoded by purB (b1131); located in cytosol
   enzyme: SAICAR lyase [Methanocaldococcus jannaschii], encoded by MJ0929
   enzyme: adenylosuccinate lyase [Homo sapiens], encoded by ADSL (P30566)
9. an N10-formyltetrahydrofolate + 5-amino-1-(5-phospho-D-ribosyl)imidazole-4-carboxamide <=> a tetrahydrofolate + 5-formamido-1-(5-phospho-D-ribosyl)-imidazole-4-carboxamide (EC 2.1.2.3; AICARTRANSFORM-RXN)
   enzyme: phosphoribosylaminoimidazolecarboxamide formyltransferase [Saccharomyces cerevisiae], encoded by ADE17 (YMR120C), ADE16 (YLR028C)
   enzyme: aminoimidazole carboxamide ribonucleotide formyltransferase [Homo sapiens], encoded by ATIC (OK/SW-cl.86)
   enzyme: AICAR transformylase [Escherichia coli], encoded by purH (b4006); located in cytosol
10. 5-formamido-1-(5-phospho-D-ribosyl)-imidazole-4-carboxamide <=> IMP + H2O (EC 3.5.4.10; IMPCYCLOHYDROLASE-RXN)
   enzyme: inosine monophosphate cyclohydrolase [Saccharomyces cerevisiae], encoded by ADE16 (YLR028C), ADE17 (YMR120C)
   enzyme: inosine monophosphate cyclohydrolase [Methanocaldococcus jannaschii], encoded by purO (MJ0626)
   enzyme: IMP cyclohydrolase [Escherichia coli], encoded by purH (b4006); located in cytosol
   enzyme: IMP cyclohydrolase [Homo sapiens], encoded by ATIC (OK/SW-cl.86)
11. IMP + H2O + NAD+ <=> XMP + NADH + H+ (EC 1.1.1.205; IMP-DEHYDROG-RXN)
   enzyme: inosine-5'-monophosphate dehydrogenase [Homo sapiens], encoded by IMPDH1 (P20839); inhibited by mizoribine 5'-monophosphate (competitive)
   enzyme: inosine-5'-monophosphate dehydrogenase, gene not recorded
   enzyme: inosine 5'-monophosphate dehydrogenase [Escherichia coli], encoded by guaB (b2508); activated by K+, Cs+, ammonium, Rb+; inhibited by ATP, GMP (competitive), ribavirin-5'-monophosphate, ppGpp (competitive), 3-deaza-GMP, XMP (competitive); located in cytosol
   enzyme: IMP dehydrogenase, gene not recorded (protein IMP dehydrogenase monomer)
   enzyme: inosine-5'-monophosphate dehydrogenase [Homo sapiens], encoded by IMPDH2 (P12268)
   enzyme: inosine 5'-monophosphate dehydrogenase [Glycine max], encoded by IMPDH
12. XMP + H2O + L-glutamine + ATP => 2 H+ + L-glutamate + GMP + diphosphate + AMP (EC 6.3.5.2; GMP-SYN-GLUT-RXN)
   enzyme: GMP synthase [Saccharomyces cerevisiae], encoded by GUA1 (YMR217W)
   enzyme: xanthosine-5'-phosphate:L-glutamine amido-ligase (AMP-forming) [Escherichia coli], encoded by guaA (b2507); cofactors: Mg2+; inhibited by 5,5'-dithio-bis-2-nitrobenzoate, 6-diazo-5-oxo-L-norleucine (irreversible), tris, 3-bromopyruvate, psicofuranine (irreversible), N2-hydroxyguanosine 5'-monophosphate (competitive), diphosphate (competitive), acivicin, p-chloromercuribenzoate; located in cytosol
13. ATP + GMP <=> ADP + GDP (EC 2.7.4.8; GUANYL-KIN-RXN)
   enzyme: guanylate kinase [Escherichia coli], encoded by gmk (b3648); cofactors: Mg2+; activated by ammonium, K+; inhibited by AMP, dGTP (competitive), IMP, dXMP, guanosine (competitive), GDP (competitive), GTP (competitive); located in cytosol
   enzyme: GMP kinase [Saccharomyces cerevisiae], encoded by GUK1 (YDR454C); cofactors: Mg2+
   enzyme: GMP kinase [Homo sapiens], encoded by GUK1 (Q16774); located in cytosol
   enzyme: GMP kinase [Arabidopsis thaliana], encoded by AGK1 (At2g41880)
14. L-aspartate + IMP + GTP => adenylo-succinate + phosphate + GDP + 2 H+ (EC 6.3.4.4; ADENYLOSUCCINATE-SYNTHASE-RXN)
   enzyme: adenylosuccinate synthase [Arabidopsis thaliana], encoded by PURA (At3g57610)
   enzyme: adenylosuccinate synthetase [Escherichia coli], encoded by purA (b4177); cofactors: Mg2+; inhibited by ppGp (competitive), Zn2+, ppGpp (competitive); located in cytosol
   enzyme: adenylosuccinate synthetase [Saccharomyces cerevisiae], encoded by ade12 (YNL220W); cofactors: Mg2+; inhibited by ATP, ADP, GMP (competitive), hydroxylamine (competitive), GDP (competitive), Mn2+, chloride, Zn2+, AMP
   follows step 10
15. adenylo-succinate => AMP + fumarate (EC 4.3.2.2; AMPSYN-RXN)
   enzyme: adenylosuccinate lyase [Methanocaldococcus jannaschii], encoded by MJ0929
   enzyme: adenylosuccinate lyase [Saccharomyces cerevisiae], encoded by ade13 (YLR359W)
   enzyme: adenylosuccinate lyase [Homo sapiens], encoded by ADSL (P30566)
   enzyme: adenylosuccinate lyase [Escherichia coli], encoded by purB (b1131); located in cytosol
16. ADP + a reduced thioredoxin => dADP + an oxidized thioredoxin + H2O (EC 1.17.4.1; ADPREDUCT-RXN)
   enzyme: ADP reductase [Homo sapiens], encoded by RRM1 (P23921) + RRM2 (P31350); cofactors: binuclear non-heme iron cluster; located in cytosol
   enzyme: ADP reductase [Saccharomyces cerevisiae], encoded by RNR2 (YJL026W) + RNR4 (YGR180C) + RNR1 (YER070W), RNR3 (YIL066C)
   enzyme: ADP reductase [Escherichia coli], encoded by nrdA (b2234) + nrdB (b2235); located in cytosol
   enzyme: ADP reductase [Arabidopsis thaliana], encoded by RNR1 (At2g21790) + RNR2A (At3g23580); cofactors: binuclear non-heme iron cluster
17. ATP + dADP => ADP + dATP (EC 2.7.4.6; DADPKIN-RXN)
   enzyme: dADP kinase [Escherichia coli], encoded by ndk (b2518); located in cytosol
   enzyme: dADP kinase [Arabidopsis thaliana], encoded by NDPK1 (At4g09320)
   enzyme: dADP kinase [Saccharomyces cerevisiae], encoded by YNK1 (YKL067W)
   enzyme: dADP kinase [Homo sapiens], encoded by NME1 (P15531) + NME2 (P22392)
18. GDP + a reduced thioredoxin => dGDP + an oxidized thioredoxin + H2O (EC 1.17.4.1; GDPREDUCT-RXN)
   enzyme: GDP reductase [Arabidopsis thaliana], encoded by RNR1 (At2g21790) + RNR2A (At3g23580); cofactors: binuclear non-heme iron cluster
   enzyme: GDP reductase [Escherichia coli], encoded by nrdA (b2234) + nrdB (b2235); located in cytosol
   enzyme: GDP reductase [Homo sapiens], encoded by RRM1 (P23921) + RRM2 (P31350); cofactors: binuclear non-heme iron cluster; located in cytosol
   enzyme: GDP reductase [Saccharomyces cerevisiae], encoded by RNR2 (YJL026W) + RNR4 (YGR180C) + RNR1 (YER070W), RNR3 (YIL066C)
19. ATP + dGDP => ADP + dGTP (EC 2.7.4.6; DGDPKIN-RXN)
   enzyme: dGDP kinase [Escherichia coli], encoded by ndk (b2518), adk (b0474); located in cytosol
   enzyme: dGDP kinase [Arabidopsis thaliana], encoded by NDPK1 (At4g09320)
   enzyme: dGDP kinase [Homo sapiens], encoded by NME1 (P15531) + NME2 (P22392)
   enzyme: dGDP kinase [Saccharomyces cerevisiae], encoded by YNK1 (YKL067W)
20. ATP + AMP <=> 2 ADP (EC 2.7.4.3; ADENYL-KIN-RXN)
   enzyme: AMP kinase [Homo sapiens], encoded by AK5 (Q9Y6K8); located in cytosol
   enzyme: AMP kinase, gene not recorded (protein adenylate kinase)
   enzyme: adenylate kinase [Escherichia coli], encoded by adk (b0474); cofactors: Mg2+; activated by Mg2+; inhibited by 3'-O-(4-benzoyl)-benzoic-adenosine 5'-triphosphate (competitive), P1,P5-bis(5'-adenosyl) pentaphosphate, PTSH-PHOSPHORYLATED (allosteric); located in cytosol
   enzyme: AMP kinase [Saccharomyces cerevisiae], encoded by ADK1 (YDR226W); cofactors: Mg2+; located in cytosol
   enzyme: adenylate kinase [Arabidopsis thaliana], encoded by AAK6
21. ATP + GDP => ADP + GTP (EC 2.7.4.6; GDPKIN-RXN)
   enzyme: GDP kinase [Saccharomyces cerevisiae], encoded by YNK1 (YKL067W)
   enzyme: GDP kinase [Escherichia coli], encoded by ndk (b2518), adk (b0474); located in cytosol
   enzyme: GDP kinase [Homo sapiens], encoded by NME1 (P15531) + NME2 (P22392)
   enzyme: GDP kinase [Arabidopsis thaliana], encoded by NDPK1 (At4g09320)

Genes (55): purF, ADE4, PPAT, GART, ADE5,7, purD, purN, ADE8, PFAS, ADE6, purL, purM, PAICS, ADE2, purC, ade1, ade13, purB, MJ0929, ADSL, ADE17, ATIC, ADE16, purH, purO, IMPDH1, guaB, IMPDH2, IMPDH, GUA1, guaA, gmk, GUK1, AGK1, PURA, purA, ade12, RRM1, RRM2, RNR2, RNR4, RNR1, nrdA, nrdB, RNR2A, RNR3, ndk, NDPK1, YNK1, NME1, NME2, adk, AK5, ADK1, AAK6

Identifier: PWY-841
Synonyms: purine biosynthesis 2
Pathway class: Purine Nucleotide De Novo Biosynthesis
Sub-pathways: guanosine deoxyribonucleotides de novo biosynthesis I; guanosine ribonucleotides de novo biosynthesis; adenosine ribonucleotides de novo biosynthesis; adenosine deoxyribonucleotides de novo biosynthesis I; inosine-5'-phosphate biosynthesis II; 5-aminoimidazole ribonucleotide biosynthesis I
Linked pathways: glycine -> glycine biosynthesis I
Expected taxonomic range: Archaea; Bacteria; Eukaryota
Key reactions: phosphoribosylaminoimidazole carboxylase
References: PMID 17052198, 8938402, 11737647, 9150241, 1574589, 16669783

Summary:
Purine nucleotides participate in many aspects of cellular metabolism including the structure of DNA and RNA, serving as enzyme cofactors, functioning in cellular signaling, acting as phosphate group donors, and generating cellular energy. Maintenance of the proper balance of intracellular pools of these nucleotides is critical to normal function. This occurs through a combination of de novo biosynthesis and salvage pathways for pre-existing purine bases, nucleosides and nucleotides.

The de novo biosynthetic pathway for purine nucleotides is highly conserved among organisms, but its regulation and the organization of the genes encoding the enzymes vary. This fourteen step pathway contains ten steps that branch at IMP to form AMP and GMP, each in two steps. Regulation of the pathway has been well studied in microbes such as Escherichia coli, Bacillus subtilis and Saccharomyces cerevisiae, but little is known about its regulation in higher eukaryotes (metazoa and plants [PMID 8938402]). The pathway appears to vary in archaea [PMID 9150241]. Some organisms, such as the mycoplasmas, do not biosynthesize purine and pyrimidine bases de novo and must rely on salvage pathways [PMID 11737647].

In Saccharomyces cerevisiae regulation of the pathway occurs at both the enzyme level as shown in this pathway, and at the genetic level. For example, at the genetic level positive-acting regulatory proteins Bas1 and Pho2 and biosynthetic intermediates 5'-phosphoribosyl-4-(N-succinocarboxamide)-5-aminoimidazole and/or 5-amino-1-(5-phospho-D-ribosyl)imidazole-4-carboxamide are required to derepress ADE gene expression. Reviewed in [PMID 17052198] and [PMID 1574589].
